Organism: Synechococcus sp. (strain CC9311)

Sub-pathway: spermidine from putrescine
Step 1 of 1: Polyamine aminopropyltransferase, gene speE (sync_2850), UniProt Q0I685, EC 2.5.1.16
  S-adenosyl 3-(methylsulfanyl)propylamine + putrescine = S-methyl-5'-thioadenosine + spermidine + H(+) [RHEA:12721]
  Location: Cytoplasm
  Function: Catalyzes the irreversible transfer of a propylamine group from the amino donor S-adenosylmethioninamine (decarboxy-AdoMet) to putrescine (1,4-diaminobutane) to yield spermidine.
  Evidence for the pathway: by sequence model

Pathway: spermidine biosynthesis (amine and polyamine biosynthesis) in Synechococcus sp. (strain CC9311).
